Olfr955 (MGI:MGI:3030789)
Organism: Mus musculus
Type: Gene Ontology causal activity model

Annotated activities:
- Or8g35 acts causally upstream of or within sensory perception of smell [sequence alignment: PMID 14611657]
- Or8g35 acts causally upstream of or within G protein-coupled receptor signaling pathway [sequence alignment: PMID 14611657]
- Or8g35 has olfactory receptor activity [sequence alignment: PMID 14611657]
Other statements:
- Or8g35 (located in membrane) [sequence alignment: PMID 14611657]